Organism: Staphylococcus haemolyticus JCSC1435
EC: 4.3.3.6
Specific function: Catalyzes the formation of pyridoxal 5'-phosphate from ribose 5-phosphate (RBP), glyceraldehyde 3-phosphate (G3P) and ammonia. The ammonia is provided by the PdxT subunit. Can also use ribulose 5-phosphate and dihydroxyacetone phosphate as substrates, resulting from enzyme-catalyzed isomerization of RBP and G3P, respectively.
Domains: SOR_SNZ (PF01680)

## Pathways
Biosynthesis of cofactors (map01240); pyridoxal 5'-phosphate biosynthesis; Vitamin B6 metabolism (map00750)

## Gene Ontology
Biological process: pyridoxal phosphate biosynthetic process
Molecular function: pyridoxal 5'-phosphate synthase (glutamine hydrolysing) activity

## References
PMID 16237012

Protein: Pyridoxal 5'-phosphate synthase subunit PdxS (gene PDXS, UniProt Q4L3H8, HMDBP13011); also called PLP synthase subunit PdxS, Pdx1